A biosynthetic gene cluster
Organism: Streptomyces cattleya (NCBI taxon 29303)
Biosynthetic class: other, non-nrp beta-lactam
Locus: AJ421798.1. Evidence linking the locus to the compound: Knock-out studies
Annotation: completeness complete, quality questionable.

Genes, in cluster order
CAD18967.1 (250 aa, - strand): hypothetical protein
CAD18968.1 (296 aa, + strand): hypothetical protein
CAD18969.1 (259 aa, - strand): putative oxidoreductase. predicted role: biosynthetic, additional
CAD18970.1 (360 aa, - strand): putative lactone-dependent transcriptional regulator. predicted role: regulatory
CAD18971.1 (212 aa, + strand): putative lactone efflux transmembrane protein. predicted role: transport
CAD18972.1 (363 aa, + strand): putative oxidoreductase. predicted role: biosynthetic, additional; domain order PKS_ER
CAD18973.1 (294 aa, + strand): enoyl-CoA hydratase carB homologue. predicted role: biosynthetic, additional; domain order ECH
CAD18974.1 (327 aa, - strand): hypothetical N-acetyltransferase
CAD18975.1 (263 aa, - strand): putative hydroxylase. predicted role: biosynthetic, additional; domains PhyH
CAD18976.1 (224 aa, + strand): hypothetical protein. predicted role: biosynthetic, additional
CAD18977.1 (476 aa, - strand): transcriptional regulator ClaR homologue. predicted role: regulatory
CAD18978.1 (483 aa, - strand): putative transport protein. predicted role: transport
CAD18979.1 (681 aa, - strand): putative methyltransferase. predicted role: other
CAD18980.1 (474 aa, - strand): putative methyltransferase. predicted role: biosynthetic, additional; domains PF04055
CAD18981.1 (458 aa, - strand): putative beta-lactam synthetase. predicted role: biosynthetic; domains BLS, Asn_synthase
CAD18982.1 (367 aa, - strand): hypothetical protein. predicted role: biosynthetic, additional; domains AMP-binding
CAD18983.1 (472 aa, - strand): putative oxidoreductase. predicted role: biosynthetic, additional; domains Aldedh
CAD18984.1 (484 aa, - strand): putative methyltransferase. predicted role: biosynthetic, additional; domains PF04055
CAD18985.1 (259 aa, + strand): putative oxigenase. predicted role: biosynthetic, additional; domains PhyH
CAD18986.1 (240 aa, - strand): hypothetical protein
CAD18987.1 (329 aa, + strand): putative beta-lactamase
CAD18988.1 (399 aa, + strand): putative cysteine transferase
CAD18989.1 (268 aa, + strand): transcriptional regulator ccaR homologue. predicted role: regulatory
CAD18990.1 (137 aa, - strand): putative cysteine transferase
CAD18991.1 (180 aa, - strand): hypothetical protein
CAD18992.1 (62 aa, + strand): hypothetical protein
CAD18993.1 (253 aa, + strand): hypothetical protein. predicted role: biosynthetic, additional; domains Metallophos_2
CAD18994.1 (61 aa, + strand): hypothetical protein
CAD18995.1 (143 aa, + strand): hypothetical protein
CAD18996.1 (545 aa, + strand): hypothetical protein

References: PMID 12725858

This cluster makes thienamycin (MIBiG BGC0000847).

Compounds
thienamycin: C11H16N2O4S, 272.0831 Da; SMILES C[C@@H](O)C1[C@H]2CC(SCCN)=C(N2C1=O)C(O)=O; bioactivity: antibacterial; database ids npatlas:NPA08843